Regulon: IscR regulon
Species: Chromohalobacter salexigens DSM 3043
Database: RegPrecise 3
Biological process: Iron-sulfur cluster biogenesis
Effector: Iron-sulfur cluster redox state
Regulator family: Rrf2
Regulator locus tag: Csal_2847
Regulog: IscR - Oceanospirillales/Alteromonadales
Regulator type: Transcription factor
Regulation mode: activator (repressor)
Size: 4 genes in 2 operons
Method: comparative genomics reconstruction; positions are relative to the first gene's start codon

Regulated operons:
- erpA. Site: AAAGTTGACCGTTTTGCTTGGTCTT at -76 (score 5.5). Genes: erpA (Csal_3299): ErpA, essential respiratory protein A / probable iron binding protein from the HesB_IscA_SufA family.
- iscR-iscS-iscA. Site: ATGGTTGACCGCGTTACTGGGTTTT at -71 (score 5). Genes: iscR (Csal_2847): Iron-sulfur cluster regulator IscR; iscS (Csal_2848): Cysteine desulfurase (EC 2.8.1.7), IscS subfamily; iscA (Csal_2849): Iron binding protein IscA for iron-sulfur cluster assembly.
